Organism: Mus musculus (Mouse)

Sub-pathway: pyruvate from L-alanine
Step 1 of 1: Alanine aminotransferase 1, gene Gpt, UniProt Q8QZR5, EC 2.6.1.2
  L-alanine + 2-oxoglutarate = pyruvate + L-glutamate [RHEA:19453] PMID:15122758
  Cofactors: pyridoxal 5'-phosphate
  Location: Cytoplasm
  Function: Pyridoxal enzyme tha catalyzes the reversible transamination between alanine and 2-oxoglutarate to form pyruvate and glutamate (PubMed:15122758). By mediating the conversion of these four major intermediate metabolites, plays an important role in gluconeogenesis and amino acid metabolism (Probable).
  Evidence for the pathway: experimental (PMID:15122758)
Step 1 of 1: Alanine aminotransferase 2, gene Gpt2, UniProt Q8BGT5, EC 2.6.1.2
  L-alanine + 2-oxoglutarate = pyruvate + L-glutamate [RHEA:19453] PMID:15122758
  Cofactors: pyridoxal 5'-phosphate
  Function: Catalyzes the reversible transamination between alanine and 2-oxoglutarate to form pyruvate and glutamate.
  Evidence for the pathway: experimental (PMID:15122758)

Pathway: L-alanine degradation via transaminase pathway (amino-acid degradation) in Mus musculus (Mouse).
